ALDH7A1 (Homo sapiens): relations recorded in Comparative Toxicogenomics Database
Pathway Commons computed the links between genes from records about chemicals. Many just mean that two genes share a chemical or a treatment in the cited papers.

ALDH7A1 controls consumption of 4-hydroxynon-2-enal [PMID 21338592]; allysine [PMID 21185811].
ALDH7A1 has its expression controlled by FGF2 [PMID 37664457]; PPARA [PMID 19710929].
ALDH7A1 has its state changed by AQP7 [PMID 11972053, 32406909]; AQP9 [PMID 11972053, 19341753, 32406909]; AS3MT [PMID 28537708, 32406909]; CTSL [PMID 23968587, 32406909]; GSTO1 [PMID 16930657, 32406909]; PNP [PMID 12928150, 19248796, 32406909]; SLCO1B1 [PMID 16479312, 32406909].
ALDH7A1 is affected by 4,4'-sulfonyldiphenol [PMID 34186270]; 4-(N-nitrosomethylamino)-1-(3-pyridyl)butan-1-one [PMID 19038236]; Arsenic Trioxide [PMID 26705709]; Bisphenol B [PMID 34186270]; Copper [PMID 20971185]; N(alpha)-methyl-L-tryptophan [PMID 31054353]; acrolein [PMID 32699268]; acrylamide [PMID 32763439]; aflatoxin B1 [PMID 27153756]; all-trans-retinoic acid [PMID 21934132]; allysine; alpha-pinene [PMID 32699268]; antimycin A [PMID 33512557]; arsenite(3-) [PMID 32406909]; artenimol; azathioprine [PMID 22623647]; biochanin A [PMID 12111696]; bisphenol A [PMID 25181051, 30903817, 33670352, 37567409]; bisphenol F [PMID 34186270]; butanal [PMID 26079696]; butane-2,3-dione [PMID 34031698]; cadmium dichloride [PMID 26472689]; chloropicrin [PMID 28476498]; cisplatin [PMID 27392435]; cobalt dichloride [PMID 19376846].
ALDH7A1 is affected by copper(II) sulfate [PMID 19549813]; cyclosporin A [PMID 20106945, 21632981, 25562108]; deguelin [PMID 33512557]; dicrotophos [PMID 28302478]; doxorubicin [PMID 29803840]; isobutanol [PMID 29432896]; ketoconazole [PMID 36621641]; methylarsonous acid [PMID 18448484]; methylmercury chloride [PMID 28001369]; ochratoxin A [PMID 29098329]; ozone [PMID 32699268]; paracetamol [PMID 29067470]; paraquat [PMID 35182771]; pentanal [PMID 26079696]; perfluorooctanoic acid [PMID 22609092, 26879310]; phenobarbital [PMID 35881160]; pirinixic acid [PMID 19710929]; pyrrolizidine alkaloid [PMID 26100227]; rotenone [PMID 33512557]; silicon dioxide [PMID 25351596]; sodium arsenite [PMID 18448484]; sunitinib [PMID 31533062]; tebufenpyrad [PMID 33512557]; temozolomide [PMID 31758290]; tert-butyl hydroperoxide [PMID 15336504].
ALDH7A1 is affected by thifluzamide [PMID 33512557]; tunicamycin [PMID 22378314]; valproic acid [PMID 23179753, 26272509, 29154799]; volatile organic compound [PMID 32699268].
ALDH7A1 is in a complex with G3BP1.